Organism: Escherichia coli K-12 MG1655
Source: sRNATarBase 3

Repressed targets (1):
- ibsD, putative toxic peptide IbsD: mRNA target

Small RNA: sibD
Regulator gene: ncRNA
